Automatic matches of the figure's words to Homo sapiens gene names (unchecked): PRKACA, SIRT5, EIF4B, RYBP, PABPC1, NEU1, SCARB1, HMOX1, CSNK2B, BRD4, PPIG, CIT, PLAT, SIGMAR1, ATF5, F2RL1, IGF2R, PSEN2, CAMLG, RIPK1, BCL2L1, NDUFA5, DDAH2, GNB1, PPIA, NDUFS3, CAV1, GGH, IFNG, CD4, IL25, CCL5

Caption: (a) A venn diagram showing overlaps between BCG genetic mimics and key hubs with SARS-CoV-2 and Corona viruses interactomes. (b) Top “pathway map” with the highest level of enrichment by genes in BCG-CGS. This map is generated using MetaCore from Clarivate Analytics. Red thermometers indicate genes overexpressed in response to BCG treatment, and the hight of the red bars is representative of the differential gene expression level (i.e., log2 values of the fold change). The numbers under the thermometers 1–5 refer to the experiment number: 1) gene expression on day 0 in response to BCG vaccination to a BCG-naïve population on day 1; 2) gene expression on day 0 in response to BCG re-vaccination to a previously vaccinated population; 3) gene expression on day 14 in response to BCG vaccination to a BCG-naïve population; 4) gene expression on day 14 in response to BCG re-vaccination to a previously vaccinated population, and 5) positive connections from the connectivity map, and the red bar in the thermometer number 5 represents presence of the gene only.
Paper: A Systems Biology Workflow for Drug and Vaccine Repurposing: Identifying Small-Molecule BCG Mimics to Reduce or Prevent COVID-19 Mortality. Rima Hajjo, et al. Pharm Res. 2020;37(11):212. PMC7537965, F4
Pathway figure: A venn diagram showing overlaps between BCG genetic mimics and key hubs with SARS-CoV-2 and Corona viruses interactomes
